# compound 20f [PMID: 28520415]
Type: synthetic organic

Targets:
phosphatidylinositol-4,5-bisphosphate 3-kinase catalytic subunit beta [PIK3CB] (inhibitor, inhibition; pIC50 7.1; human; PMID 28520415)
phosphatidylinositol-4,5-bisphosphate 3-kinase catalytic subunit delta [PIK3CD] (inhibitor, inhibition, selective; pIC50 9.2; human; PMID 28520415)